An enzyme

## Reaction
  UTP + alpha-D-galactose 1-phosphate = diphosphate + UDP-alpha-D-galactose

## Reactions in KEGG
  UTP + alpha-D-Galactose 1-phosphate <=> Diphosphate + UDP-alpha-D-galactose (R00502)

## Substrates
  UTP; alpha-D-galactose 1-phosphate

## Products
  diphosphate; UDP-alpha-D-galactose

## Pathways
  Galactose metabolism (map00052)
  Amino sugar and nucleotide sugar metabolism (map00520)
  Metabolic pathways (map01100)

The enzyme described above: UTP---hexose-1-phosphate uridylyltransferase
EC 2.7.7.10
Class: Transferases > Transferring phosphorus-containing groups > Nucleotidyltransferases
Systematic name: UTP:alpha-D-hexose-1-phosphate uridylyltransferase
Also called: galactose-1-phosphate uridylyltransferase; galactose 1-phosphate uridylyltransferase; alpha-D-galactose 1-phosphate uridylyltransferase; galactose 1-phosphate uridyltransferase; UDPgalactose pyrophosphorylase; uridine diphosphate galactose pyrophosphorylase; uridine diphosphogalactose pyrophosphorylase

## Comment
  alpha-D-Glucose 1-phosphate can also act as acceptor, but more slowly.

## History
  EC 2.7.7.10 created 1961

## References
  ISSELBACHER KJ. A mammalian uridinediphosphate galactose pyrophosphorylase. J Biol Chem 232:429-44 (1958) PMID:13549431
  KALCKAR HM. The role of phosphoglycosyl compounds in the biosynthesis of nucleosides and nucleotides. Biochim Biophys Acta 12:250-64 (1953) PMID:13115434
  Lee L et al. Purification and properties of UDP-glucose (UDP-galactose) pyrophosphorylase from Bifidobacterium bifidum. J Biochem (Tokyo) 86:923-8 (1979) PMID:500588
  Lobelle-Rich PA and Reeves RE. Separation and characterization of two UTP-utilizing hexose phosphate uridylyltransferases from Entamoeba histolytica. Mol Biochem Parasitol 7:173-82 (1983) PMID:6304512
